Caption: MB induces neuroprotection in neurons following cerebral ischemia through both the apoptotic p53-Bcl-2-Bax signaling pathway and autophagic p53-AMPK-TSC2-mTOR signaling pathway. The arrows show the effect of MB on these pathways. Adapted from the reference paper[]
Paper: Methylene blue treatment in experimental ischemic stroke: A mini-review. Zhao Jiang, et al. Brain Circ. 2016 Jan-Mar;2(1):48-53. PMC4817094, Figure 2
Pathway figure: MB induces neuroprotection in neurons following cerebral ischemia through both the apoptotic p53-Bcl-2-Bax signaling pathway and autophagic p53-AMPK-TSC2-mTOR signaling pathway
